Organism: Homo sapiens
Source: UniProt family, subfamily

Members (3):
FSHR, LHCGR, TSHR

Category: FSH/LSH/TSH